MNXR203273: reaction in the MetaNetX namespace

Reaction: S-adenosyl-L-homocysteine + N-methyl-3,4-dihydroxy-5-methoxyphenethylamine + H(+) = 3,4-dihydroxy-5-methoxyphenethylamine + S-adenosyl-L-methionine
Mass and charge balanced.

The same reaction in each source database:
- Rhea 81011: 3,4-dihydroxy-5-methoxyphenethylamine + S-adenosyl-L-methionine = N-methyl-3,4-dihydroxy-5-methoxyphenethylamine + S-adenosyl-L-homocysteine + H(+)
